Left side:
- 3-oxohexadecanedioyl-CoA [3-oxohexadecanedioyl-CoA(5−)]: CHEBI:77081; formula C37H57N7O20P3S, charge -5; SMILES CC(C)(COP(=O)([O-])OP(=O)([O-])OC[C@H]1O[C@@H](n2cnc3c(N)ncnc32)[C@H](O)[C@@H]1OP(=O)([O-])[O-])[C@@H](O)C(=O)NCCC(=O)NCCSC(=O)CC(=O)CCCCCCCCCCCCC(=O)[O-]
- CoA [coenzyme A(4−)]: CHEBI:57287; formula C21H32N7O16P3S, charge -4; SMILES CC(C)(COP(=O)([O-])OP(=O)([O-])OC[C@H]1O[C@@H](n2cnc3c(N)ncnc32)[C@H](O)[C@@H]1OP(=O)([O-])[O-])[C@@H](O)C(=O)NCCC(=O)NCCS
Right side:
- tetradecanedioyl-CoA [tetradecanedioyl-CoA(5−)]: CHEBI:77084; formula C35H55N7O19P3S, charge -5; SMILES CC(C)(COP(=O)([O-])OP(=O)([O-])OC[C@H]1O[C@@H](n2cnc3c(N)ncnc32)[C@H](O)[C@@H]1OP(=O)([O-])[O-])[C@@H](O)C(=O)NCCC(=O)NCCSC(=O)CCCCCCCCCCCCC(=O)[O-]
- acetyl-CoA [acetyl-CoA(4−)]: CHEBI:57288; formula C23H34N7O17P3S, charge -4; SMILES CC(=O)SCCNC(=O)CCNC(=O)[C@H](O)C(C)(C)COP(=O)([O-])OP(=O)([O-])OC[C@H]1O[C@@H](n2cnc3c(N)ncnc32)[C@H](O)[C@@H]1OP(=O)([O-])[O-]
Reaction SMILES (left to right): CC(C)(COP(=O)([O-])OP(=O)([O-])OC[C@H]1O[C@@H](N2C=NC3=C2N=CN=C3N)[C@H](O)[C@@H]1OP(=O)([O-])[O-])[C@@H](O)C(=O)NCCC(=O)NCCSC(=O)CC(=O)CCCCCCCCCCCCC(=O)[O-].CC(C)(COP(=O)([O-])OP(=O)([O-])OC[C@H]1O[C@@H](N2C=NC3=C2N=CN=C3N)[C@H](O)[C@@H]1OP(=O)([O-])[O-])[C@@H](O)C(=O)NCCC(=O)NCCS>>CC(C)(COP(=O)([O-])OP(=O)([O-])OC[C@H]1O[C@@H](N2C=NC3=C2N=CN=C3N)[C@H](O)[C@@H]1OP(=O)([O-])[O-])[C@@H](O)C(=O)NCCC(=O)NCCSC(=O)CCCCCCCCCCCCC(=O)[O-].CC(=O)SCCNC(=O)CCNC(=O)[C@H](O)C(C)(C)COP(=O)([O-])OP(=O)([O-])OC[C@H]1O[C@@H](N2C=NC3=C2N=CN=C3N)[C@H](O)[C@@H]1OP(=O)([O-])[O-]
Status: approved, chemically balanced.

Enzymes curated in Swiss-Prot (11 proteins, 6 organisms):
- Rattus norvegicus (Rat): Acaa1b, 3-ketoacyl-CoA thiolase B, peroxisomal (P07871; physiological direction left-to-right; experimental; PMID:10064897); Scp2, Sterol carrier protein 2 (P11915; physiological direction left-to-right; experimental; PMID:9325339); Acaa1a, 3-ketoacyl-CoA thiolase A, peroxisomal (P21775; physiological direction left-to-right; experimental; PMID:9325339)
- Bos taurus (Bovine): SCP2, Sterol carrier protein 2 (P07857; physiological direction left-to-right; by similarity)
- Gallus gallus (Chicken): SCP2, Sterol carrier protein 2 (Q07598; physiological direction left-to-right; by similarity)
- Homo sapiens (Human): ACAA1, 3-ketoacyl-CoA thiolase, peroxisomal (P09110; physiological direction left-to-right; by similarity); SCP2, Sterol carrier protein 2 (P22307; physiological direction left-to-right; by similarity)
- Mus musculus (Mouse): Scp2, Sterol carrier protein 2 (P32020; physiological direction left-to-right; by similarity); Acaa1b, 3-ketoacyl-CoA thiolase B, peroxisomal (Q8VCH0; physiological direction left-to-right; by similarity); Acaa1a, 3-ketoacyl-CoA thiolase A, peroxisomal (Q921H8; physiological direction left-to-right; by similarity)
- Oryctolagus cuniculus (Rabbit): SCP2, Sterol carrier protein 2 (O62742; physiological direction left-to-right; by similarity)

Literature: PMID:10064897, PMID:24075987, PMID:9325339

These participants make up RHEA:40343: 3-oxohexadecanedioyl-CoA + CoA = tetradecanedioyl-CoA + acetyl-CoA
